Candidate Homo sapiens genes, from OCR of the figure and alias matching: BMP3, RUNX2, 100187907, BMP2

Caption: Potential mechanism of the effects of NPs on bone cell. (a and b) Schematic illustration of NPs facilitated osteogenic differentiation in BMSCs and osteoblasts. Classical MAPK, BMP-2/Smad, PI3K-Akt-GSK-3β-β-catenin, and Wnt/β-catenin signaling pathways are activated by NPs. Therefore, transcription of downstream osteogenesis-related gene is significantly promoted, resulting in enhanced osteogenic differentiation. (c) Schematic illustration of NPs attenuated osteoclastic differentiation in osteoclast. NPs upregulated p62 expression which result in recruitment of CYLD and increased deubiquitination of TRAF6, and suppression the activation of RANKL-induced downstream signaling pathway as MAPK and NF-κB. Thus, transcription of downstream osteoclastogenesis-related genes was markedly inhibited, resulting in reduced osteoclastic differentiation.
Paper: Recent advances of nanoparticles on bone tissue engineering and bone cells. Gejing Zhang, et al. Nanoscale Adv. 2024 Apr 16;6(8):1957-1973. PMC11019495, F3
Pathway figure: Recent advances of nanoparticles on bone tissue engineering and bone cells
